Pathway figure: The six disease pathways.Notes: (A) Pathway I; (B) Pathway II; (C) Pathway III; (D) Pathway IV; (E) Pathway V; (F) Pathway VI.Abbreviations: D, disease; E, exposure; M, mediator
Paper: Attributing diseases to multiple pathways: a causal-pie modeling approach. Christine Chen, et al. Clin Epidemiol. 2018;10:489-497. PMC5931201, F3
